Chorismate biosynthesis in Mycobacterium tuberculosis (strain CDC 1551 / Oshkosh)

Class: Metabolic intermediate biosynthesis

Sub-pathway: chorismate from D-erythrose 4-phosphate and phosphoenolpyruvate
Step 2 of 7: 3-dehydroquinate synthase, gene aroB (MT2613), UniProt P9WPX8, EC 4.2.3.4
  7-phospho-2-dehydro-3-deoxy-D-arabino-heptonate = 3-dehydroquinate + phosphate [RHEA:21968]
  Cofactors: NAD(+), Co(2+), Zn(2+)
  Location: Cytoplasm
  Function: Catalyzes the conversion of 3-deoxy-D-arabino-heptulosonate 7-phosphate (DAHP) to dehydroquinate (DHQ).
  Evidence for the pathway: by sequence model
Step 3 of 7: 3-dehydroquinate dehydratase, gene aroQ (MT2612), UniProt P9WPX6, EC 4.2.1.10
  3-dehydroquinate = 3-dehydroshikimate + H2O [RHEA:21096]
Step 5 of 7: Shikimate kinase, gene aroK (MT2614), UniProt P9WPY2, EC 2.7.1.71
  shikimate + ATP = 3-phosphoshikimate + ADP + H(+) [RHEA:13121]
  Cofactors: Mg(2+)
  Location: Cytoplasm
Step 6 of 7: 3-phosphoshikimate 1-carboxyvinyltransferase, gene aroA (MT3324), UniProt P9WPY4, EC 2.5.1.19
  3-phosphoshikimate + phosphoenolpyruvate => 5-O-(1-carboxyvinyl)-3-phosphoshikimate + phosphate [RHEA:21256]
  Location: Cytoplasm
  Function: Catalyzes the transfer of the enolpyruvyl moiety of phosphoenolpyruvate (PEP) to the 5-hydroxyl of shikimate-3-phosphate (S3P) to produce enolpyruvyl shikimate-3-phosphate and inorganic phosphate.
  Evidence for the pathway: by sequence model
Step 7 of 7: Chorismate synthase, gene aroC (MT2615), UniProt P9WPY0, EC 4.2.3.5
  5-O-(1-carboxyvinyl)-3-phosphoshikimate = chorismate + phosphate [RHEA:21020]
  Cofactors: FMNH2
  Function: Catalyzes the anti-1,4-elimination of the C-3 phosphate and the C-6 proR hydrogen from 5-enolpyruvylshikimate-3-phosphate (EPSP) to yield chorismate, which is the branch point compound that serves as the starting substrate for the three terminal pathways of aromatic amino acid biosynthesis. This reaction introduces a second double bond into the aromatic ring system.
  Evidence for the pathway: by sequence model
